Pathway figure: Pathway map highlighting all seven genes modified during this study in red
Paper: Engineering cofactor metabolism for improved protein and glucoamylase production in Aspergillus niger. Yu-fei Sui, et al. Microb Cell Fact. 2020;19:198. PMC7584080, F1
Text mining of the figure suggests these Homo sapiens genes: MAEA, TH, MAL, CIT

Caption: Pathway map highlighting all seven genes modified during this study in red. The cytosolic glycolytic pathway, the pentose phosphate pathway and the mitochondrially located citric acid cycle are shown
